SCD (Homo sapiens): relations recorded in HumanCyc
These relations were computed from reaction records, so a cited paper may support only one of the underlying steps.

SCD catalyses a step that precedes the step catalysed by ELOVL7 [PMID 21959040]; SOAT1 [PMID 9020103].